glycine betaine biosynthesis III (plants)

3 reactions in ModelSEED biochemistry, ordered through shared intermediates.

1. choline,reduced-ferredoxin:oxygen oxidoreductase (rxn26519): O2 + 2 H+ + Choline + 2 Reduced-ferredoxins <=> H2O + Betaine aldehyde hydrate + 2 Oxidized-ferredoxins. EC 1.14.15.7
2. RXN-6268.c (rxn24144): Betaine aldehyde hydrate => H2O + Betaine aldehyde
3. p-cumic alcohol:NAD+ oxidoreductase (rxn01867): H2O + NAD + Betaine aldehyde => NADH + 2 H+ + BET. EC 1.2.1.8; dG'0 -8.2 +/- 0.4 kcal/mol (eQuilibrator)

Classes: Betaine Biosynthesis; Amine and Polyamine Biosynthesis